A KEGG ortholog group

Functional classification:
KEGG Orthology (KO) > Not Included in Pathway or Brite > Unclassified: signaling and cellular processes > Signaling proteins

Name of this ortholog: cyclic-di-GMP-binding biofilm dispersal mediator protein
KEGG ortholog K19336
Symbol: bdcA

Genes in model organisms:
Escherichia coli K-12 MG1655: bdcA

Cross-references:
COG: COG1028
GO: 0035438

References:
Ma Q et al. Engineering a novel c-di-GMP-binding protein for biofilm dispersal. Environ Microbiol 13:631-42 (2011) doi:10.1111/j.1462-2920.2010.02368.x
